CBL (Homo sapiens): relations recorded in Comparative Toxicogenomics Database
This database curates links between chemicals and genes. Its gene-to-gene pairs are inferred by rule, often only because both genes are linked to the same chemical, so the cited papers may not show a direct effect.

CBL controls expression of ABCB1; BIN1; ERBB2 [PMID 30733293].
CBL has its expression controlled by NOG [PMID 27188386].
CBL has its state changed by AQP7 [PMID 11972053, 32406909]; AQP9 [PMID 11972053, 19341753, 32406909]; AS3MT [PMID 28537708, 32406909]; CTSL [PMID 23968587, 32406909]; EGF [PMID 7657591, 9851973, 10514377, 10635327, 12218189, 12593796 and 8 more]; GSTO1 [PMID 16930657, 32406909]; OGA; PNP [PMID 12928150, 19248796, 32406909]; SLCO1B1 [PMID 16479312, 32406909].
CBL is affected by 17beta-estradiol [PMID 23019147]; 2-methylcholine [PMID 21179406]; 2-naphthylamine [PMID 18247414]; Arsenic Trioxide [PMID 19457607]; CGP 52608 [PMID 28238834]; Delta(9)-tetrahydrocannabinol [PMID 29691375, 30733293]; FR900359 [PMID 37730182]; Nicotine [PMID 18247414]; Resveratrol [PMID 25667456]; acrolein [PMID 32699268]; aflatoxin B1 [PMID 19770486, 21641981]; all-trans-retinoic acid [PMID 33167477]; alpha-pinene [PMID 32699268]; arsenite(3-) [PMID 32406909]; benzo[a]pyrene [PMID 18247414, 21871943, 32234424]; benzo[a]pyrene diol epoxide I [PMID 20018196]; bisphenol A [PMID 29097150, 33670352, 37581432]; bortezomib; cadmium atom [PMID 35301059]; carbamazepine [PMID 24752500]; cisplatin [PMID 27594783]; copper(II) sulfate [PMID 19549813]; cyclosporin A [PMID 25562108]; diclofenac [PMID 24752500]; dicrotophos [PMID 28302478].
CBL is affected by dorsomorphin [PMID 27188386]; doxorubicin [PMID 29803840]; enzyme inhibitor [PMID 23301498]; geldanamycin [PMID 26705709]; imatinib methanesulfonate [PMID 19208803]; ivermectin [PMID 32959892]; mercury dichloride [PMID 27188386]; methylmercury chloride [PMID 23179753, 26272509, 27188386]; ozone [PMID 32699268]; paracetamol [PMID 22230336, 29067470]; thimerosal [PMID 27188386]; torcetrapib [PMID 23228038]; urethane [PMID 28818685]; volatile organic compound [PMID 32699268]; vorinostat [PMID 27188386].
CBL is in a complex with G3BP1; RORA.